Gemfibrozil
organism not stated, Comparative Toxicogenomics Database, MeSH D015248

Gemfibrozil results in decreased activity of protein:
- CYP2C9 (PMID 16042675)

Gemfibrozil binds to protein:
- PPARA (PMID 16226225)

Interactions in context:
- Gemfibrozil binds to and affects the activity of PPARA protein (PMID 24385052)
- Gemfibrozil binds to and results in increased activity of PPARA protein (PMID 16707586)
